Module: Galactose degradation, Leloir pathway, galactose => alpha-D-glucose-1P
KEGG module M00632
Class: Pathway modules > Carbohydrate metabolism > Other carbohydrate metabolism

Reaction steps
1) D-Galactose => alpha-D-Galactose. D-Galactose <=> alpha-D-Galactose (R10619, EC 5.1.3.3); catalysed by aldose 1-epimerase (galM, GALM, K01785). Genes: human GALM; budding yeast GAL10; Arabidopsis AT3G01260, AT3G17940, AT3G47800, AT5G15140; E. coli galM, yihR.
2) alpha-D-Galactose => alpha-D-Galactose 1-phosphate. ATP + alpha-D-Galactose <=> ADP + alpha-D-Galactose 1-phosphate (R01092, EC 2.7.1.6); catalysed by galactokinase (galK, GALK1, K00849). Genes: human GALK1, GALK2; budding yeast GAL1, GAL3; E. coli galK.
3) alpha-D-Galactose 1-phosphate + UDP-glucose => UDP-alpha-D-galactose + D-Glucose 1-phosphate. UDP-glucose + alpha-D-Galactose 1-phosphate <=> D-Glucose 1-phosphate + UDP-alpha-D-galactose (R00955, EC 2.7.7.12); catalysed by UDPglucose--hexose-1-phosphate uridylyltransferase (galT, GALT, K00965). Genes: human GALT; budding yeast GAL7; Arabidopsis AT5G18200; E. coli galT.
4) UDP-alpha-D-galactose => UDP-glucose. UDP-glucose <=> UDP-alpha-D-galactose (R00291, EC 5.1.3.2); catalysed by UDP-glucose 4-epimerase (galE, GALE, K01784). Genes: human GALE; budding yeast GAL10; Arabidopsis UGE1, UGE3, RHD1, UGE5, UGE2; E. coli galE.

Required orthologs, block by block
1) aldose 1-epimerase (galM, GALM, K01785)
2) galactokinase (galK, GALK1, K00849)
3) UDPglucose--hexose-1-phosphate uridylyltransferase (galT, GALT, K00965)
4) UDP-glucose 4-epimerase (galE, GALE, K01784)

Logical definition
K01785 K00849 K00965 K01784

Organisms with the complete set
  4047 genomes: Bacteria 3203, Animals 680, Fungi 154, Archaea 9, Plants 1
  Including Homo sapiens (human), Mus musculus (house mouse), Saccharomyces cerevisiae (budding yeast), Escherichia coli K-12 MG1655, Bacillus subtilis subsp. subtilis 168

Pathways
  Galactose metabolism (map00052)
  Metabolic pathways (map01100)

References
  Frey PA. The Leloir pathway: a mechanistic imperative for three enzymes to change the stereochemical configuration of a single carbon in galactose. FASEB J 10:461-70 (1996) PMID:8647345
  Thoden JB et al. Molecular structure of human galactose mutarotase. J Biol Chem 279:23431-7 (2004) doi:10.1074/jbc.M402347200
